Organism: Mus musculus

Ligands in cell-cell communication lists:
1. Il16 (Pro-interleukin-16): listed by Baccin 2020, Cain 2020, CellTalkDB, LIANA mouse consensus, OmniPath ligrecextra, Skelly 2018; Interleukin; secreted ligand; curators' verdict: not expressed; PMID 10479680

Receptor: Kcnd2
Protein name: A-type voltage-gated potassium channel KCND2